MNXR105826: Y+LAT2 Utilized transport

Reaction: Na(+) (MNXM27) [side 1] + glycine (MNXM29) [side 1] + L-ornithine (MNXM741175) [side 2] = Na(+) (MNXM27) [side 2] + glycine (MNXM29) [side 2] + L-ornithine (MNXM741175) [side 1]
Mass and charge balanced. Transport between compartments.

The same reaction in each source database:
- BiGG r1914 (Y+LAT2 Utilized transport): Glycine [cytosol] + Sodium [cytosol] + Ornithine [extracellular] = Ornithine [cytosol] + Glycine [extracellular] + Sodium [extracellular]
- VMH r1914: Sodium [extracellular] + Ornithine [cytosol] + Glycine [extracellular] => Sodium [cytosol] + Glycine [cytosol] + Ornithine [extracellular]
